N(4)-{beta-D-GlcNAc-(1->2)-[beta-D-GlcNAc-(1->4)]-alpha-D-Man-(1->3)-[beta-D-GlcNAc-(1->2)-alpha-D-Man-(1->6)]-beta-D-Man-(1->4)-beta-D-GlcNAcl-(1->4)-beta-D-GlcNAc}-L-asparaginyl-[protein] (cpd42678) in ModelSEED biochemistry

Formed in:
- UDP-N-acetylglucosamine + N(4)-{beta-D-GlcNAc-(1->2)-alpha-D-Man-(1->3)-[beta-D-GlcNAc-(1->2)-alpha-D-Man-(1->6)]-beta-D-Man-(1->4)-beta-D-GlcNAc-(1->4)-beta-D-GlcNAc}-L-asparaginyl-[protein] <=> UDP + H+ + N(4)-{beta-D-GlcNAc-(1->2)-[beta-D-GlcNAc-(1->4)]-alpha-D-Man-(1->3)-[beta-D-GlcNAc-(1->2)-alpha-D-Man-(1->6)]-beta-D-Man-(1->4)-beta-D-GlcNAcl-(1->4)-beta-D-GlcNAc}-L-asparaginyl-[protein] (rxn49028)
Consumed in:
- UDP-N-acetylglucosamine + N(4)-{beta-D-GlcNAc-(1->2)-[beta-D-GlcNAc-(1->4)]-alpha-D-Man-(1->3)-[beta-D-GlcNAc-(1->2)-alpha-D-Man-(1->6)]-beta-D-Man-(1->4)-beta-D-GlcNAcl-(1->4)-beta-D-GlcNAc}-L-asparaginyl-[protein] <=> UDP + H+ + N(4)-{beta-D-GlcNAc-(1->2)-[beta-D-GlcNAc-(1->4)]-alpha-D-Man-(1->3)-[beta-D-GlcNAc-(1->2)-[beta-D-GlcNAc-(1->6)]-alpha-D-Man-(1->6)]-beta-D-Man-(1->4)-beta-D-GlcNAcl-(1->4)-beta-D-GlcNAc}-L-asparaginyl-[protein] (rxn49108)